MNXR161045: reaction in the MetaNetX namespace

Reaction: 1,2-dihexadecanoyl-sn-glycerol (MNXM3132) + sn-glycerol 3-phosphate (MNXM66) = dipalmitoyl phosphatidylglycerol (MNXM734041)
Not balanced or not checked.
Compounds:
- 1,2-dihexadecanoyl-sn-glycerol (MNXM3132; chebi:82929), C35H68O5, charge 0, SMILES CCCCCCCCCCCCCCCC(=O)OC[C@H](CO)OC(=O)CCCCCCCCCCCCCCC
- sn-glycerol 3-phosphate (MNXM66; chebi:57597), C3H7O6P, charge -2, SMILES O=P([O-])([O-])OC[C@H](O)CO
- dipalmitoyl phosphatidylglycerol (MNXM734041; chebi:60724), C38H75O10P, charge 0, SMILES CCCCCCCCCCCCCCCC(=O)OCC(COP(=O)(O)OCC(O)CO)OC(=O)CCCCCCCCCCCCCCC

The same reaction in each source database:
- BiGG PLCG: 1,2-Diacyl-sn-glycerol (dihexadecanoyl, n-C16:0) + Glycerol 3-phosphate = Phosphatidylglycerol (dihexadecanoyl, n-C16:0)
